Reaction: Ceramide + Sugar = a glycosyl-N-acylsphingosine + H2O
Not balanced or not checked.

The same reaction in each source database:
- ModelSEED: H2O + Glycosyl-N-acylsphingosine = Ceramide + Sugar

Names: Glycosyl-N-acylsphingosine glycohydrolase; R01501; glycosylceramidase
EC numbers: 3.2.1.62 (glycosylceramidase)
Source identifiers: ModelSEED rxn06013
MetaNetX MNXR147354
